MNXR180234: Thioglucoside glucohydrolase

Reaction: D-glucose + hydrogen sulfide + (indol-3-yl)acetonitrile + sulfate = indol-3-ylacetothiohydroxamate-O-sulfonate + H2O
Not balanced or not checked.
Compounds:
- D-glucose (MNXM1364061; chebi:4167), C6H12O6, charge 0, SMILES OC[C@H]1OC(O)[C@H](O)[C@@H](O)[C@@H]1O
- hydrogen sulfide (MNXM1366460; chebi:29919), HS, charge -1, SMILES [H][S-]
- (indol-3-yl)acetonitrile (MNXM1746; chebi:17566), C10H8N2, charge 0, SMILES N#CCC1=CNC2=C1C=CC=C2
- sulfate (MNXM58; chebi:16189), O4S, charge -2, SMILES O=S(=O)([O-])[O-]
- indol-3-ylacetothiohydroxamate-O-sulfonate (MNXM1372489; seedM:cpd24359), C10H8N2O4S2, charge -2, SMILES O=S(=O)([O-])O[N-]C(=S)CC1=CNC2=CC=CC=C12
- H2O (WATER; mnx:WATER), H2O, charge 0, SMILES [H]O[H]
EC numbers: 3.2.1.147 (thioglucosidase)

The same reaction in each source database:
- ModelSEED rxn32927 (Thioglucoside glucohydrolase; rxn796_p): H2O + indol-3-ylacetothiohydroxamate-O-sulfonate = D-Glucose + Sulfate + H2S + 3-Indoleacetonitrile
